Curated chemical-gene interactions, Comparative Toxicogenomics Database
Organism: Homo sapiens

The compound results in decreased activity of protein:
- ESRRG (PMID 15149736)

Compound: 4-hydroxytoremifene (MeSH C062262)
